MNXR135855: Lysophospholipase L1 (2-acylglycerophosphoglycerol, n-C14:0) (periplasm)

Reaction: sn-glycero-3-phospho-(1'-rac-glycerol) (MNXM1106891) + tetradecanoate (MNXM314) = 1-Acyl-sn-glycero-3-phosphoglycerol tetradecanoyl (MNXM147678) + H2O (WATER)
Not balanced or not checked.
Compounds:
- sn-glycero-3-phospho-(1'-rac-glycerol) (MNXM1106891; chebi:84515), C6H14O8P, charge -1, SMILES O=P([O-])(OCC(O)CO)OC[C@H](O)CO
- tetradecanoate (MNXM314; chebi:30807), C14H27O2, charge -1, SMILES CCCCCCCCCCCCCC(=O)[O-]
- 1-Acyl-sn-glycero-3-phosphoglycerol tetradecanoyl (MNXM147678; seedM:cpd15319)
- H2O (WATER; mnx:WATER), H2O, charge 0, SMILES [H]O[H]
EC numbers: 3.1.1.5 (lysophospholipase)

The same reaction in each source database:
- ModelSEED rxn08811 (Lysophospholipase L1 (2-acylglycerophosphoglycerol, n-C14:0) (periplasm); LPLIPAL1G140pp; Lysophospholipase L1 (2-acylglycerophosphoglycerol, n-C14:0)): H2O + 1-Acyl-sn-glycero-3-phosphoglycerol tetradecanoyl = H+ + Glycerophosphoglycerol + Myristic acid
